CDP-diacylglycerol biosynthesis in Baumannia cicadellinicola subsp. Homalodisca coagulata

Class: Phospholipid metabolism

Sub-pathway: CDP-diacylglycerol from sn-glycerol 3-phosphate
Step 1 of 3: Glycerol-3-phosphate acyltransferase, gene plsB (BCI_0020), UniProt Q1LU65, EC 2.3.1.15
  sn-glycerol 3-phosphate + an acyl-CoA = a 1-acyl-sn-glycero-3-phosphate + CoA [RHEA:15325]
  Location: Cell membrane; Peripheral membrane protein; Cytoplasmic side
  Evidence for the pathway: by sequence model
